Type: peptide, approved drug

Targets:
- Insulin-like growth factor I receptor [IGF1R] (agonist; human)
- Insulin receptor [INSR] (agonist; human)

Ligand: insulin-like growth factor 1